Causal activity model. Organism: Mus musculus.

1. kinetochore binding, enabled by Ttk [mutant phenotype: PMID 25197064]
   part of: mitotic spindle assembly checkpoint signaling [PMID 25197064]

Gene products: Ttk

Model: PMID-25197064-KRC